Solute carrier family 22 member 16 (gene SLC22A16, UniProt Q86VW1, HMDBP02811, locus 6q22.1|6q21-q22.1); also called CT2, Carnitine transporter 2, FLIPT2, Flipt 2, Fly-like putative transporter 2, Organic cation transporter OKB1, Organic cation/carnitine transporter 6

Organism: Homo sapiens
Type: transporter
Location: Cell membrane; Membrane; Multi-pass membrane protein (Potential)
General function: Involved in transporter activity
Specific function: High affinity carnitine transporter; the uptake is partially sodium-ion dependent. Thought to mediate the L-carnitine secretion mechanism from testis epididymal epithelium into the lumen which is involved in the maturation of spermatozoa. Also transports organic cations such as tetraethylammonium (TEA) and doxorubicin. The uptake of TEA is inhibited by various organic cations. The uptake of doxorubicin is sodium-independent
Domains: Sugar_tr (PF00083)

Associated metabolites:
Sodium; L-Carnitine (PMID 12089149); Doxorubicin (PMID 20179710)

Pathways:
Doxorubicin Metabolism Pathway (SMP00650)

Gene Ontology:
Component: integral to membrane; membrane part; cell part; intrinsic to membrane
Function: transporter activity
Process: transmembrane transport; transport; establishment of localization

References:
PMID 14574404, PMID 14702039, PMID 15489334, PMID 12372408, PMID 12384147, PMID 12089149, PMID 15963465, PMID 17197897, PMID 17581421